Complex: Glur4-cadherin-catenin complex
Species: Rattus norvegicus
Database: CORUM
Functions: nervous system development; regulation of synaptic plasticity
Cell line: brain, low-density primary cultures of hippocampal neurons
Purification: coimmunoprecipitation
Reference: PMID 16515543

Subunits (3):
- Cdh2 (cadherin 2): Cadherin-2
- Ctnnb1 (catenin beta 1): Catenin beta-1
- Gria4 (glutamate ionotropic receptor AMPA type subunit 4): Glutamate receptor 4
